Organism: Candida maltosa (Yeast)

Member: Acyl-coenzyme A oxidase 2, gene POX2, UniProt Q00468, EC 1.3.3.6
  a 2,3-saturated acyl-CoA + O2 = a (2E)-enoyl-CoA + H2O2 [RHEA:38959]
  Cofactors: FAD
  Location: Peroxisome
Member: Acyl-coenzyme A oxidase 4, gene POX4, UniProt P05335, EC 1.3.3.6
  a 2,3-saturated acyl-CoA + O2 = a (2E)-enoyl-CoA + H2O2 [RHEA:38959]
  Cofactors: FAD
  Location: Peroxisome

Pathway: peroxisomal fatty acid beta-oxidation (lipid metabolism) in Candida maltosa (Yeast).
